Curated chemical-gene interactions, Comparative Toxicogenomics Database
Organism: Mus musculus

The compound results in increased expression of protein:
- Cdkn1a (PMID 22028818)

The compound affects the localization of protein:
- Rala (PMID 22028818)

Compound: P61-E7 compound (MeSH C570200)
